MNXR206787: reaction in the MetaNetX namespace

Reaction: CTP (MNXM1103718) + Reduced thioredoxin (MNXM1564115) = Oxidized thioredoxin (MNXM1564114) + dCTP (MNXM360) + H2O (WATER)
Not balanced or not checked.
Compounds:
- CTP (MNXM1103718; chebi:37563), C9H12N3O14P3, charge -4, SMILES NC1=NC(=O)N([C@@H]2O[C@H](COP(=O)([O-])OP(=O)([O-])OP(=O)([O-])[O-])[C@@H](O)[C@H]2O)C=C1
- Reduced thioredoxin (MNXM1564115; vmhM:trdrd), C10H14N4O4S2*4, charge 0, SMILES [*]N[C@@H](CS)C(=O)N[C@@H]([*])C(=O)N[C@@H]([*])C(=O)N[C@@H](CS)C([*])=O
- Oxidized thioredoxin (MNXM1564114; vmhM:trdox), C6H8N2O2S2*4, charge 0, SMILES [*]N[C@@H](CSSC[C@H](N[*])C([*])=O)C([*])=O
- dCTP (MNXM360; chebi:61481), C9H12N3O13P3, charge -4, SMILES NC1=NC(=O)N([C@H]2C[C@H](O)[C@@H](COP(=O)([O-])OP(=O)([O-])OP(=O)([O-])[O-])O2)C=C1
- H2O (WATER; mnx:WATER), H2O, charge 0, SMILES [H]O[H]

The same reaction in each source database:
- VMH RNTR3: CTP + Reduced thioredoxin => Water + dCTP + Oxidized thioredoxin
- VMH r0474: Water + dCTP + Oxidized thioredoxin => CTP + Reduced thioredoxin
